An enzyme class
Reactions measured:
- 2-Methyl-4-amino-5-hydroxymethylpyrimidine diphosphate + 4-Methyl-5-(2-phosphoethyl)-thiazole <-> Diphosphate + Thiamine monophosphate

EC 2.5.1.3, thiamine-phosphate diphosphorylase (SABIO-RK enzyme)
Other names: 2-methyl-4-amino-5-hydroxymethylpyrimidine-diphosphate:4-methyl-5-(2-phosphoethyl)thiazole 2-methyl-4-aminopyrimidine-5-methenyltransferase; thiamine phosphate pyrophosphorylase; thiamine monophosphate pyrophosphorylase; TMP-PPase
Class: Transferases > Transferring alkyl or aryl groups, other than methyl groups > Transferring alkyl or aryl groups, other than methyl groups